Regulon: UlaR regulon
Species: Citrobacter koseri ATCC BAA-895
Database: RegPrecise 3
Biological process: Ascorbate utilization
Effector: Ascorbate-6-phosphate
Regulator family: DeoR
Regulator locus tag: CKO_03646
Regulog: UlaR - Enterobacteriales
Regulator type: Transcription factor
Regulation mode: repressor
Size: 5 genes in 2 operons
Method: comparative genomics reconstruction; positions are relative to the first gene's start codon

Regulated operons:
Operon ulaA-ulaB-ulaC
  Site: TGATTACTTTTGAAAATTAG at -82 (score 5.3)
  ulaA (CKO_03643): Ascorbate-specific PTS system, EIIC component
  ulaB (CKO_03642): Ascorbate-specific PTS system, EIIB component (EC 2.7.1.69)
  ulaC (CKO_03641): Ascorbate-specific PTS system, EIIA component (EC 2.7.1.-)
Operon ulaG-ulaR
  Sites: CTAATTTTCAAAAGTAATCA at -286 (score 5.3); GGATTAATCAAAACAAATCA at -44 (score 4.3)
  ulaG (CKO_03645): Probable L-ascorbate-6-phosphate lactonase UlaG (EC 3.1.1.-) (L-ascorbate utilization protein G)
  ulaR (CKO_03646): Ascorbate utilization transcriptional regulator UlaR, DeoR family
